Type: protein
Organism: Homo sapiens

Curated causal relations that act on it:
ADP (chemical) up-regulates the activity of [this protein] by chemical activation.
  Evidence (PMID 31160049; Homo sapiens, HEK-293A cell; Ligand-GPCR dataset): Here we systematically quantified ligand-induced interactions between 148 GPCRs and all 11 unique G alpha subunit C-termini. For each receptor, we probed chimeric G alpha subunit activation via a transforming growth factor-alpha (TGF alpha) shedding response in HEK293 cells lacking endogenous Gq/11- and G12/13- signaling.   We defined positive coupling if any member of the subfamily scored LogRAi ≥ -1 and negative coupling if all of the members scored LogRAi < -1 (Figure 3A-B). ROC analysis gives AUC = 0.78 (Figure S4A) when considering high-confidence known coupling data and suggested a threshold of LogRAi ≥ -1.0 for defining true couplings.   The score associated to this interaction has a LogRAi ≥ -1.0.

Regulated entity: P2RY12
Identifier: Q9H244
Protein name: P2Y purinoceptor 12